Fatty acid biosynthesis in Leuconostoc mesenteroides subsp. mesenteroides ATCC 8293
Subsystem of Koduru2022 - Leuconostoc mesenteroides subsp. mesenteroides ATCC 8293 (BioModels MODEL2311240001), a genome-scale metabolic model of Leuconostoc mesenteroides subsp. mesenteroides ATCC 8293. It holds 84 reactions and 14 genes.

1. fatty-acid-CoA ligase (octanoate transport via vectoral Co-A coupling) (FACOAL80t2pp), EC 6.2.1.3
   ATP [cytoplasm] + CoA [cytoplasm] + octanoate (n-C8:0) [extracellular] → AMP [cytoplasm] + Octanoyl-CoA (n-C8:0CoA) [cytoplasm] + Diphosphate [cytoplasm]
   Genes: LEUM_RS05610

2. Pseudo rxn for FA acyl transfer (PseudoFAAT80)
   acyl carrier protein + Octanoyl-CoA (n-C8:0CoA) → CoA + Octanoyl-ACP (n-C8:0ACP)  (cytoplasm)

3. 3-oxoacyl-[acyl-carrier-protein] synthase (n-C10:0) (3OAS100), EC 2.3.1.41
   H+ + Malonyl- + Octanoyl-ACP (n-C8:0ACP) → 3-Oxodecanoyl- + acyl carrier protein + CO2  (cytoplasm)
   Genes: LEUM_RS01495 or LEUM_RS01560 or fabF

4. 3-oxoacyl-[acyl-carrier-protein] reductase (n-C10:0) (3OAR100), EC 1.1.1.100
   3-Oxodecanoyl- + H+ + NADPH → (R)-3-Hydroxydecanoyl- + NADP+  (cytoplasm)
   Genes: LEUM_RS04565 or LEUM_RS01515 or LEUM_RS06050

5. 3-hydroxyacyl-[acyl-carrier-protein] dehydratase (n-C10:0) (3HAD100), EC 4.2.1.60
   (R)-3-Hydroxydecanoyl- → H2O + trans-Dec-2-enoyl-  (cytoplasm)
   Genes: fabZ

6. enoyl-[acyl-carrier protein] reductase II (EAR100x), EC 1.3.1.9
   H+ + NADH + trans-Dec-2-enoyl- → Decanoyl-ACP (n-C10:0ACP) + NAD+  (cytoplasm)
   Genes: LEUM_RS01505

7. 3-oxoacyl-[acyl-carrier-protein] synthase (n-C12:0) (3OAS120), EC 2.3.1.41
   Decanoyl-ACP (n-C10:0ACP) + H+ + Malonyl- → 3-Oxododecanoyl- + acyl carrier protein + CO2  (cytoplasm)
   Genes: LEUM_RS01495 or LEUM_RS01560 or fabF

8. 3-oxoacyl-[acyl-carrier-protein] reductase (n-C12:0) (3OAR120), EC 1.1.1.100
   3-Oxododecanoyl- + H+ + NADPH → (R)-3-Hydroxydodecanoyl- + NADP+  (cytoplasm)
   Genes: LEUM_RS04565 or LEUM_RS01515 or LEUM_RS06050

9. 3-hydroxyacyl-[acyl-carrier-protein] dehydratase (n-C12:0) (3HAD120), EC 4.2.1.61
   (R)-3-Hydroxydodecanoyl- → H2O + trans-Dodec-2-enoyl-  (cytoplasm)
   Genes: fabZ

10. enoyl-[acyl-carrier protein] reductase II (EAR120x), EC 1.3.1.9
   H+ + NADH + trans-Dodec-2-enoyl- → Dodecanoyl-ACP (n-C12:0ACP) + NAD+  (cytoplasm)
   Genes: LEUM_RS01505

11. 3-oxoacyl-[acyl-carrier-protein] synthase (n-C14:0) (3OAS140), EC 2.3.1.41
   Dodecanoyl-ACP (n-C12:0ACP) + H+ + Malonyl- → 3-Oxotetradecanoyl- + acyl carrier protein + CO2  (cytoplasm)
   Genes: LEUM_RS01495 or LEUM_RS01560 or fabF

12. 3-oxoacyl-[acyl-carrier-protein] reductase (n-C14:0) (3OAR140), EC 1.1.1.100
   3-Oxotetradecanoyl- + H+ + NADPH → (R)-3-Hydroxytetradecanoyl- + NADP+  (cytoplasm)
   Genes: LEUM_RS04565 or LEUM_RS01515 or LEUM_RS06050

13. 3-hydroxyacyl-[acyl-carrier-protein] dehydratase (n-C14:0) (3HAD140), EC 4.2.1.61
   (R)-3-Hydroxytetradecanoyl- → H2O + trans-Tetradec-2-enoyl-  (cytoplasm)
   Genes: fabZ

14. enoyl-[acyl-carrier protein] reductase II (EAR140x), EC 1.3.1.9
   H+ + NADH + trans-Tetradec-2-enoyl- → Myristoyl-ACP (n-C14:0ACP) + NAD+  (cytoplasm)
   Genes: LEUM_RS01505

15. 3-oxoacyl-[acyl-carrier-protein] synthase (n-C16:0) (3OAS160), EC 2.3.1.41
   H+ + Malonyl- + Myristoyl-ACP (n-C14:0ACP) → 3-Oxohexadecanoyl- + acyl carrier protein + CO2  (cytoplasm)
   Genes: LEUM_RS01495 or LEUM_RS01560 or fabF

16. 3-oxoacyl-[acyl-carrier-protein] reductase (n-C16:0) (3OAR160), EC 1.1.1.100
   3-Oxohexadecanoyl- + H+ + NADPH → R-3-hydroxypalmitoyl- + NADP+  (cytoplasm)
   Genes: LEUM_RS04565 or LEUM_RS01515 or LEUM_RS06050

17. 3-hydroxyacyl-[acyl-carrier-protein] dehydratase (n-C16:0) (3HAD160), EC 4.2.1.61
   R-3-hydroxypalmitoyl- → H2O + trans-Hexadec-2-enoyl-  (cytoplasm)
   Genes: fabZ

18. enoyl-[acyl-carrier protein] reductase II (EAR160x), EC 1.3.1.9
   H+ + NADH + trans-Hexadec-2-enoyl- → NAD+ + Palmitoyl-ACP (n-C16:0ACP)  (cytoplasm)
   Genes: LEUM_RS01505

19. 3-oxoacyl-[acyl-carrier-protein] synthase (n-C18:0) (3OAS180), EC 2.3.1.41
   H+ + Malonyl- + Palmitoyl-ACP (n-C16:0ACP) → 3-Oxooctadecanoyl- + acyl carrier protein + CO2  (cytoplasm)
   Genes: LEUM_RS01495 or LEUM_RS01560 or fabF

20. 3-oxoacyl-[acyl-carrier-protein] reductase (n-C18:0) (3OAR180), EC 1.1.1.100
   3-Oxooctadecanoyl- + H+ + NADPH → (R)-3-Hydroxyoctadecanoyl- + NADP+  (cytoplasm)
   Genes: LEUM_RS04565 or LEUM_RS01515 or LEUM_RS06050

21. 3-hydroxyacyl-[acyl-carrier-protein] dehydratase (n-C18:0) (3HAD180), EC 4.2.1.61
   (R)-3-Hydroxyoctadecanoyl- → H2O + trans-octadec-2-enoyl-  (cytoplasm)
   Genes: fabZ

22. enoyl-[acyl-carrier protein] reductase II (EAR180x), EC 1.3.1.9
   H+ + NADH + trans-octadec-2-enoyl- → NAD+ + Octadecanoyl-ACP (n-C18:0ACP)  (cytoplasm)
   Genes: LEUM_RS01505

23. acetyl-CoA:[acyl-carrier-protein] S-acetyltransferase (ACOATA), EC 2.3.1.38
   acyl carrier protein + Acetyl-CoA ⇌ Acetyl- + CoA  (cytoplasm)
   Genes: LEUM_RS01495 or LEUM_RS01560

24. Acyl-[acyl-carrier-protein]:malonyl-[acyl-carrier-protein] C-acyltransferase (decarboxylating) (KAS14), EC 2.3.1.41
   Acetyl- + H+ + Malonyl- → acyl carrier protein + Acetoacetyl-ACP + CO2  (cytoplasm)
   Genes: LEUM_RS01495 or LEUM_RS01560 or fabF

25. Malonyl-CoA-ACP transacylase (MCOATA), EC 2.3.1.39
   acyl carrier protein + Malonyl-CoA ⇌ CoA + Malonyl-  (cytoplasm)
   Genes: LEUM_RS01510

26. beta-ketoacyl-ACP synthase (KAS15), EC 2.3.1.41
   Acetyl-CoA + H+ + Malonyl- → Acetoacetyl-ACP + CO2 + CoA  (cytoplasm)
   Genes: LEUM_RS01495 or LEUM_RS01560 or fabF

27. 3-oxoacyl-[acyl-carrier-protein] reductase (n-C4:0) (3OAR40), EC 1.1.1.100
   Acetoacetyl-ACP + H+ + NADPH → (3R)-3-Hydroxybutanoyl- + NADP+  (cytoplasm)
   Genes: LEUM_RS04565 or LEUM_RS01515 or LEUM_RS06050

28. 3-hydroxyacyl-[acyl-carrier-protein] dehydratase (n-C4:0) (3HAD40), EC 4.2.1.58
   (3R)-3-Hydroxybutanoyl- → But-2-enoyl- + H2O  (cytoplasm)
   Genes: fabZ

29. enoyl-[acyl-carrier protein] reductase II (EAR40x), EC 1.3.1.9
   But-2-enoyl- + H+ + NADH → Butyryl-ACP (n-C4:0ACP) + NAD+  (cytoplasm)
   Genes: LEUM_RS01505

30. 3-oxoacyl-[acyl-carrier-protein] synthase (n-C6:0) (3OAS60), EC 2.3.1.41
   Butyryl-ACP (n-C4:0ACP) + H+ + Malonyl- → 3-Oxohexanoyl- + acyl carrier protein + CO2  (cytoplasm)
   Genes: LEUM_RS01495 or LEUM_RS01560 or fabF

31. 3-oxoacyl-[acyl-carrier-protein] reductase (n-C6:0) (3OAR60), EC 1.1.1.100
   3-Oxohexanoyl- + H+ + NADPH → (R)-3-Hydroxyhexanoyl- + NADP+  (cytoplasm)
   Genes: LEUM_RS04565 or LEUM_RS01515 or LEUM_RS06050

32. 3-hydroxyacyl-[acyl-carrier-protein] dehydratase (n-C6:0) (3HAD60), EC 4.2.1.58
   (R)-3-Hydroxyhexanoyl- → H2O + trans-Hex-2-enoyl-  (cytoplasm)
   Genes: fabZ

33. enoyl-[acyl-carrier protein] reductase II (EAR60x), EC 1.3.1.9
   H+ + NADH + trans-Hex-2-enoyl- → Hexanoyl-ACP (n-C6:0ACP) + NAD+  (cytoplasm)
   Genes: LEUM_RS01505

34. 3-oxoacyl-[acyl-carrier-protein] synthase (n-C8:0) (3OAS80), EC 2.3.1.41
   H+ + Hexanoyl-ACP (n-C6:0ACP) + Malonyl- → 3-Oxooctanoyl- + acyl carrier protein + CO2  (cytoplasm)
   Genes: LEUM_RS01495 or LEUM_RS01560 or fabF

35. 3-oxoacyl-[acyl-carrier-protein] reductase (n-C8:0) (3OAR80), EC 1.1.1.100
   3-Oxooctanoyl- + H+ + NADPH → (R)-3-Hydroxyoctanoyl- + NADP+  (cytoplasm)
   Genes: LEUM_RS04565 or LEUM_RS01515 or LEUM_RS06050

36. 3-hydroxyacyl-[acyl-carrier-protein] dehydratase (n-C8:0) (3HAD80), EC 4.2.1.58
   (R)-3-Hydroxyoctanoyl- → H2O + trans-Oct-2-enoyl-  (cytoplasm)
   Genes: fabZ

37. enoyl-[acyl-carrier protein] reductase II (EAR80x), EC 1.3.1.9
   H+ + NADH + trans-Oct-2-enoyl- → NAD+ + Octanoyl-ACP (n-C8:0ACP)  (cytoplasm)
   Genes: LEUM_RS01505

38. fatty-acyl-ACP hydrolase (FA80ACPHi), EC 3.1.2.14
   H2O + Octanoyl-ACP (n-C8:0ACP) → acyl carrier protein + H+ + octanoate (n-C8:0)  (cytoplasm)
   Genes: LEUM_RS01365

39. Pseudo rxn for FA acyl transfer (PseudoFAAT100)
   acyl carrier protein + dcacoa → CoA + Decanoyl-ACP (n-C10:0ACP)  (cytoplasm)

40. fatty-acyl-ACP hydrolase (FA100ACPHi), EC 3.1.2.14
   Decanoyl-ACP (n-C10:0ACP) + H2O → acyl carrier protein + Decanoate + H+  (cytoplasm)
   Genes: LEUM_RS01365

41. Pseudo rxn for FA acyl transfer (PseudoFAAT120)
   acyl carrier protein + ddcacoa → CoA + Dodecanoyl-ACP (n-C12:0ACP)  (cytoplasm)

42. fatty-acyl-ACP hydrolase (FA120ACPHi), EC 3.1.2.14
   Dodecanoyl-ACP (n-C12:0ACP) + H2O → acyl carrier protein + dodecanoate (C12:0) + H+  (cytoplasm)
   Genes: LEUM_RS01365

43. Pseudo rxn for FA acyl transfer (PseudoFAAT140)
   acyl carrier protein + myrscoa → CoA + Myristoyl-ACP (n-C14:0ACP)  (cytoplasm)

44. fatty-acyl-ACP hydrolase (FA140ACPHi), EC 3.1.2.14
   H2O + Myristoyl-ACP (n-C14:0ACP) → acyl carrier protein + H+ + tetradecanoate (n-C14:0)  (cytoplasm)
   Genes: LEUM_RS01365

45. Pseudo rxn for FA acyl transfer (PseudoFAAT160)
   acyl carrier protein + palmcoa → CoA + Palmitoyl-ACP (n-C16:0ACP)  (cytoplasm)

46. fatty-acyl-ACP hydrolase (FA160ACPHi), EC 3.1.2.14
   H2O + Palmitoyl-ACP (n-C16:0ACP) → acyl carrier protein + H+ + Hexadecanoate (n-C16:0)  (cytoplasm)
   Genes: LEUM_RS01365

47. Pseudo rxn for FA acyl transfer (PseudoFAAT161)
   acyl carrier protein + Hexadecenoyl-CoA (n-C16:1CoA) → CoA + cis-hexadec-9-enoyl- (n-C16:1)  (cytoplasm)

48. 3-oxoacyl-[acyl-carrier-protein] synthase (n-C18:1) (3OAS181), EC 2.3.1.41
   H+ + cis-hexadec-9-enoyl- (n-C16:1) + Malonyl- → 3-oxo-cis-octd-9-eoyl- + acyl carrier protein + CO2  (cytoplasm)
   Genes: LEUM_RS01495 or LEUM_RS01560 or fabF

49. 3-oxoacyl-[acyl-carrier-protein] reductase (n-C18:1) (3OAR181), EC 1.1.1.100
   3-oxo-cis-octd-9-eoyl- + H+ + NADPH → (R)-3-hydroxy-cis-octd-9-eoyl- + NADP+  (cytoplasm)
   Genes: LEUM_RS04565 or LEUM_RS01515 or LEUM_RS06050

50. 3-hydroxyacyl-[acyl-carrier-protein] dehydratase (n-C18:1) (3HAD181), EC 4.2.1.61
   (R)-3-hydroxy-cis-octd-9-eoyl- → H2O + trans-3-cis-9-octadecenoyl- (n-C18:1)  (cytoplasm)
   Genes: fabZ

51. enoyl-[acyl-carrier protein] reductase II (EAR181x2), EC 1.3.1.9
   H+ + NADH + trans-3-cis-9-octadecenoyl- (n-C18:1) → NAD+ + cis-octadec-9-enoyl- (n-C18:1)  (cytoplasm)
   Genes: LEUM_RS01505

52. Pseudo rxn for FA acyl transfer (PseudoFAAT180)
   acyl carrier protein + ocdcacoa → CoA + Octadecanoyl-ACP (n-C18:0ACP)  (cytoplasm)

53. Pseudo rxn for FA acyl transfer (PseudoFAAT181)
   acyl carrier protein + octe(9)coa → cis Octadec 2 enoyl acyl carrier protein + CoA  (cytoplasm)

54. 3-oxoacyl-[acyl-carrier-protein] synthase (n-C18:1) (3OAS181v), EC 2.3.1.41
   H+ + cis-hexadec-9-enoyl- (n-C16:1) + Malonyl- → 3-oxo-cis-vacc-11-enoyl- + acyl carrier protein + CO2  (cytoplasm)
   Genes: LEUM_RS01495 or LEUM_RS01560 or fabF

55. 3-oxoacyl-[acyl-carrier-protein] reductase (n-C18:1) (3OAR181v), EC 1.1.1.100
   3-oxo-cis-vacc-11-enoyl- + H+ + NADPH → (R)-3-hydroxy-cis-vacc-11-enoyl- + NADP+  (cytoplasm)
   Genes: LEUM_RS04565 or LEUM_RS01515 or LEUM_RS06050

56. 3-hydroxyacyl-[acyl-carrier-protein] dehydratase (n-C18:1) (3HAD181v), EC 4.2.1.59
   (R)-3-hydroxy-cis-vacc-11-enoyl- → H2O + trans-3-cis-11-vaccenoyl-  (cytoplasm)
   Genes: fabZ

57. enoyl-[acyl-carrier protein] reductase II (EAR181x), EC 1.3.1.9
   H+ + NADH + trans-3-cis-11-vaccenoyl- → cis-vaccenoyl- + NAD+  (cytoplasm)
   Genes: LEUM_RS01505

58. fatty-acyl-ACP hydrolase (FA161ACPHi), EC 3.1.2.14
   H2O + cis-hexadec-9-enoyl- (n-C16:1) → acyl carrier protein + H+ + Hexadecenoate (n-C16:1)  (cytoplasm)
   Genes: LEUM_RS01365

59. 3-oxoacyl-[acyl-carrier-protein] synthase (n-C12:1) (3OAS121), EC 2.3.1.41
   cis-Dec-3-enoyl- + H+ + Malonyl- → 3-oxo-cis-5-dodecenoyl- + acyl carrier protein + CO2  (cytoplasm)
   Genes: LEUM_RS01495 or LEUM_RS01560 or fabF

60. 3-oxoacyl-[acyl-carrier-protein] reductase (n-C12:1) (3OAR121), EC 1.1.1.100
   3-oxo-cis-5-dodecenoyl- + H+ + NADPH → (3R)-hydroxycis delta 5-dodecenoyl- + NADP+  (cytoplasm)
   Genes: LEUM_RS04565 or LEUM_RS01515 or LEUM_RS06050

61. 3-hydroxyacyl-[acyl-carrier-protein] dehydratase (n-C12:1) (3HAD121), EC 4.2.1.61
   (3R)-hydroxycis delta 5-dodecenoyl- → H2O + trans-3-cis-5-dodecenoyl-  (cytoplasm)
   Genes: fabZ

62. enoyl-[acyl-carrier protein] reductase II (EAR121x), EC 1.3.1.9
   H+ + NADH + trans-3-cis-5-dodecenoyl- → cis-dodec-5-enoyl- (n-C12:1) + NAD+  (cytoplasm)
   Genes: LEUM_RS01505

63. 3-oxoacyl-[acyl-carrier-protein] synthase (n-C14:1) (3OAS141), EC 2.3.1.41
   cis-dodec-5-enoyl- (n-C12:1) + H+ + Malonyl- → 3-oxo-cis-myristol-7-eoyl- + acyl carrier protein + CO2  (cytoplasm)
   Genes: LEUM_RS01495 or LEUM_RS01560 or fabF

64. 3-oxoacyl-[acyl-carrier-protein] reductase (n-C14:1) (3OAR141), EC 1.1.1.100
   3-oxo-cis-myristol-7-eoyl- + H+ + NADPH → (R)-3-hydroxy-cis-myristol-7-eoyl- + NADP+  (cytoplasm)
   Genes: LEUM_RS04565 or LEUM_RS01515 or LEUM_RS06050

65. 3-hydroxyacyl-[acyl-carrier-protein] dehydratase (n-C14:1) (3HAD141), EC 4.2.1.61
   (R)-3-hydroxy-cis-myristol-7-eoyl- → H2O + trans-3-cis-7-myristoleoyl-  (cytoplasm)
   Genes: fabZ

66. enoyl-[acyl-carrier protein] reductase II (EAR141x), EC 1.3.1.9
   H+ + NADH + trans-3-cis-7-myristoleoyl- → NAD+ + cis-tetradec-7-enoyl- (n-C14:1)  (cytoplasm)
   Genes: LEUM_RS01505

67. 3-oxoacyl-[acyl-carrier-protein] synthase (n-C16:1) (3OAS161), EC 2.3.1.41
   H+ + Malonyl- + cis-tetradec-7-enoyl- (n-C14:1) → 3-oxo-cis-palm-9-eoyl- + acyl carrier protein + CO2  (cytoplasm)
   Genes: LEUM_RS01495 or LEUM_RS01560 or fabF

68. 3-oxoacyl-[acyl-carrier-protein] reductase (n-C16:1) (3OAR161), EC 1.1.1.100
   3-oxo-cis-palm-9-eoyl- + H+ + NADPH → (R)-3-hydroxy-cis-palm-9-eoyl- + NADP+  (cytoplasm)
   Genes: LEUM_RS04565 or LEUM_RS01515 or LEUM_RS06050

69. 3-hydroxyacyl-[acyl-carrier-protein] dehydratase (n-C16:1) (3HAD161), EC 4.2.1.61
   (R)-3-hydroxy-cis-palm-9-eoyl- → H2O + trans-3-cis-9-palmitoleoyl-  (cytoplasm)
   Genes: fabZ

70. enoyl-[acyl-carrier protein] reductase II (EAR161x), EC 1.3.1.9
   H+ + NADH + trans-3-cis-9-palmitoleoyl- → cis-hexadec-9-enoyl- (n-C16:1) + NAD+  (cytoplasm)
   Genes: LEUM_RS01505

71. fatty-acyl-ACP hydrolase (FA141ACPHi), EC 3.1.2.14
   H2O + cis-tetradec-7-enoyl- (n-C14:1) → acyl carrier protein + H+ + tetradecenoate (n-C14:1)  (cytoplasm)
   Genes: LEUM_RS01365

72. trans-Dec-2-enoyl-[acyl-carrier protein] isomerase (T2DECAI), EC 5.3.3.14
   trans-Dec-2-enoyl- ⇌ cis-Dec-3-enoyl-  (cytoplasm)

73. fatty-acid--CoA ligase (decanoate) (FACOAL100), EC 6.2.1.3
   ATP [cytoplasm] + CoA [cytoplasm] + dca [extracellular] → AMP [cytoplasm] + dcacoa [cytoplasm] + Diphosphate [cytoplasm]
   Genes: LEUM_RS05610

74. fatty-acid--CoA ligase (dodecanoate) (FACOAL120), EC 6.2.1.3
   ATP [cytoplasm] + CoA [cytoplasm] + ddca [extracellular] → AMP [cytoplasm] + ddcacoa [cytoplasm] + Diphosphate [cytoplasm]
   Genes: LEUM_RS05610

75. fatty-acid--CoA ligase (tetradecanoate) (FACOAL140), EC 6.2.1.3
   ATP [cytoplasm] + CoA [cytoplasm] + ttdca [extracellular] → AMP [cytoplasm] + Diphosphate [cytoplasm] + Tetradecanoyl-CoA (n-C14:0CoA) [cytoplasm]
   Genes: LEUM_RS05610

76. fatty-acid--CoA ligase (hexadecanoate) (FACOAL160), EC 6.2.1.3
   ATP [cytoplasm] + CoA [cytoplasm] + Hexadecanoate (n-C16:0) [extracellular] → AMP [cytoplasm] + Palmitoyl-CoA (n-C16:0CoA) [cytoplasm] + Diphosphate [cytoplasm]
   Genes: LEUM_RS05610

77. fatty-acid--CoA ligase (hexadecenoate) (FACOAL161), EC 6.2.1.3
   ATP [cytoplasm] + CoA [cytoplasm] + Hexadecenoate (n-C16:1) [extracellular] → AMP [cytoplasm] + Hexadecenoyl-CoA (n-C16:1CoA) [cytoplasm] + Diphosphate [cytoplasm]
   Genes: LEUM_RS05610

78. fatty-acid--CoA ligase (octadecanoate) (FACOAL180), EC 6.2.1.3
   ATP [cytoplasm] + CoA [cytoplasm] + Octadecanoate (n-C18:0) [extracellular] → AMP [cytoplasm] + ocdcacoa [cytoplasm] + Diphosphate [cytoplasm]
   Genes: LEUM_RS05610

79. fatty-acid--CoA ligase (octadecenoate) (FACOAL181), EC 6.2.1.3
   ATP [cytoplasm] + CoA [cytoplasm] + Octadecenoate (n-C18:1) [extracellular] → AMP [cytoplasm] + octe(9)coa [cytoplasm] + Diphosphate [cytoplasm]
   Genes: LEUM_RS05610

80. b-ketoacyl synthetase (n-C14:0) (KAS2), EC 2.3.1.41
   Acetyl-CoA + 17 H+ + 6 Malonyl-CoA + 12 NADPH → 6 CO2 + 7 CoA + 5 H2O + 12 NADP+ + tetradecanoate (n-C14:0)  (cytoplasm)
   Genes: LEUM_RS01495 or LEUM_RS01560 or fabF

81. b-ketoacyl synthetase (n-C16:1) (KAS7), EC 2.3.1.41
   Acetyl-CoA + 19 H+ + 7 Malonyl-CoA + 13 NADPH → 7 CO2 + 8 CoA + 6 H2O + Hexadecenoate (n-C16:1) + 13 NADP+  (cytoplasm)
   Genes: LEUM_RS01495 or LEUM_RS01560 or fabF

82. b-ketoacyl synthetase (palmitate, n-C16:0) (KAS8), EC 2.3.1.41
   Acetyl-CoA + 20 H+ + 7 Malonyl-CoA + 14 NADPH → 7 CO2 + 8 CoA + 6 H2O + Hexadecanoate (n-C16:0) + 14 NADP+  (cytoplasm)
   Genes: LEUM_RS01495 or LEUM_RS01560 or fabF

83. Acetyl CoA carbon dioxide ligase ADP forming (ACCOACDL), EC 6.4.1.2
   Acetyl-CoA + Carboxybiotin-carboxyl-carrier protein → Holo- + Malonyl-CoA  (cytoplasm)
   Genes: accA and LEUM_RS01540

84. biotin carboxyl carrier protein carbon dioxide ligase ADP forming (BTNCC), EC 6.3.4.14
   ATP + Holo- + Bicarbonate → ADP + Carboxybiotin-carboxyl-carrier protein + H+ + Phosphate  (cytoplasm)
   Genes: LEUM_RS01455

Genes: LEUM_RS04565, LEUM_RS01515, LEUM_RS06050, LEUM_RS01505, LEUM_RS01495, LEUM_RS01560, LEUM_RS01510, fabF, LEUM_RS01365, fabZ, LEUM_RS05610, accA, LEUM_RS01540, LEUM_RS01455